Reaction class: C1z-C1z:C4a+*-*+O7x:C1x+C1y+C1y-C1x+C1y+C1y; O6a-O7x:*-C1z:C6a-C7x
KEGG reaction class RC01596 (atom-type changes at the reaction centre, the different atoms and the matched atoms)

Substrate-product pairs
* Gibberellin A19 / Gibberellin A20
* Gibberellin A24 / Gibberellin A9
* Gibberellin A36 / Gibberellin A4

Reactions
* Gibberellin A19 + 2 2-Oxoglutarate + 2 Oxygen <=> Gibberellin A20 + 3 CO2 + 2 Succinate + H2O (R03807)
* Gibberellin A24 <=> Gibberellin A9 + CO2 (R06326)
* Gibberellin A36 <=> Gibberellin A4 + CO2 (R06327)

Pathways
* Diterpenoid biosynthesis (rn00904)
* Metabolic pathways (rn01100)
* Biosynthesis of secondary metabolites (rn01110)

Orthologs
* gibberellin-44 dioxygenase [EC:1.14.11.12] (K05282)
* cytochrome P450 monooxygenase 2 (K12918)
